Organism: Mus musculus
Source: iPTMnet
Note: the organism is that of the substrates

Substrates (phosphorylation sites) (1):
- Myl9 (myosin, light polypeptide 9, regulatory): S20 (UniProt); PMID 17015463

Enzyme: CDC42BP
